Regulon: YhcF2 regulon
Organism: Oceanobacillus iheyensis HTE831
Source: RegPrecise 3
Regulator type: Transcription factor
Size: 4 genes in 1 operons
Method: comparative genomics reconstruction; positions are relative to the first gene's start codon
Biological process: Multidrug resistance; Multidrug efflux
Regulator family: GntR/Others
Regulator locus tag: OB0513
Regulog: YhcF2 - Bacillales

Regulated operons:
Operon yhcF2-BH2648-BH2649-BH2650
  Sites: GTGTATTAAGCATATAATACAT at -96 (score 6.5); GTGTATTATGTGGTTAATACAC at -67 (score 6.6)
  yhcF2 (OB0513): Transcriptional regulator, GntR family
  BH2648 (OB0514): ABC-type multidrug transport system, ATPase component
  BH2649 (OB0515): ABC-type multidrug transport system, permease component
  BH2650 (OB0516): hypothetical protein
